# (3S)-3-Isopropenyl-6-oxoheptanoate
KEGG compound C11419
Also called: (3S)-3-Isopropenyl-6-oxoheptanoic acid

Properties
* Formula: C10H16O3
* Exact mass: 184.1099
* Mol weight: 184.23

Reactions
* (3S)-6-Hydroxy-3-isopropenyl-heptanoate <=> (3S)-3-Isopropenyl-6-oxoheptanoate (R06395)
* (3S)-3-Isopropenyl-6-oxoheptanoate <=> (3S)-3-Isopropenyl-6-oxoheptanoyl-CoA (R06397, EC 6.2.1.-)
* (4S)-7-Hydroxy-4-isopropenyl-7-methyl-2-oxo-oxepanone <=> (3S)-3-Isopropenyl-6-oxoheptanoate (R09391, EC 1.14.13.105)

Pathways
* Limonene and pinene degradation (map00903)
* Microbial metabolism in diverse environments (map01120)

Classification
* Lipids > FA  Fatty acyls > FA01 Fatty Acids and Conjugates > FA0106 Oxo fatty acids

Cross-references
* PubChem: 13593
* ChEBI: 211 37291
* LIPIDMAPS: LMFA01060180
* NIKKAJI: J1.121.166F
